3-oxoadipate degradation

Source: MetaCyc pathway diagram

Processes:
1. 3-oxoadipyl-CoA + coenzyme A => succinyl-CoA + acetyl-CoA
   catalysed by: PcaF (inhibited by 2-chloro-3-oxoadipate, 2-hydroxy-3-oxoadipate, Cu2+, hydrogen cyanide, 5-chloro-4-oxopentanoate, Zn2+); PaaJ; PcaF
2. succinyl-CoA + 3-oxoadipate => 3-oxoadipyl-CoA + succinate
   catalysed by: β-ketoadipate:succinyl CoA transferase (PcaI, PcaJ)

Identifier: PWY-2361
